paricalcitol
Mus musculus, Comparative Toxicogenomics Database, MeSH C084656

Paricalcitol results in increased expression of mRNA:
- Bcl2a1a, Ccl2, Ccr2, Col3a1, Npy, Spp1 (PMID 25037058)

Paricalcitol results in decreased expression of protein:
- Ccl2, Cyba, Nos2, Ptgs2, Sod2, Tnf (PMID 20720404)

Paricalcitol results in increased expression of protein:
- Adipoq, Adipor1, Prkaa1 (PMID 25037058)
- Nos3, Sod1 (PMID 20720404)

Paricalcitol results in decreased expression of mRNA:
- Itga2, Vwf (PMID 25037058)

Interactions in context:
- paricalcitol inhibits the reaction [APOE gene mutant form results in decreased abundance of Antioxidants] (PMID 25037058)
- paricalcitol inhibits the reaction [APOE gene mutant form results in increased abundance of Cholesterol] (PMID 25037058)
- [paricalcitol co-treated with Enalapril] results in decreased expression of CCL2 protein (PMID 20720404)
- [paricalcitol co-treated with Enalapril] results in decreased expression of CYBA protein (PMID 20720404)
- [Phosphorus co-treated with paricalcitol] results in increased expression of CYP24A1 mRNA (PMID 17715259)
- [Enalapril co-treated with paricalcitol] results in decreased expression of ENG mRNA (PMID 25037058)
- [Enalapril co-treated with paricalcitol] results in decreased expression of ICAM1 mRNA (PMID 25037058)
- [Phosphorus co-treated with paricalcitol] results in increased expression of IL1A mRNA (PMID 17715259)
- [paricalcitol co-treated with Enalapril] results in decreased expression of NOS2 protein (PMID 20720404)
- [paricalcitol co-treated with Enalapril] results in increased expression of NOS3 protein (PMID 20720404)
- [paricalcitol co-treated with Enalapril] results in decreased expression of PTGS2 protein (PMID 20720404)
- [Phosphorus co-treated with paricalcitol] results in decreased expression of REN1 mRNA (PMID 17715259)
- [Enalapril co-treated with paricalcitol] results in decreased expression of SELL mRNA (PMID 25037058)
- [paricalcitol co-treated with Enalapril] results in increased expression of SOD1 protein (PMID 20720404)
- [paricalcitol co-treated with Enalapril] results in decreased expression of SOD2 protein (PMID 20720404)
- [Enalapril co-treated with paricalcitol] results in decreased expression of SPP1 mRNA (PMID 25037058)
- [paricalcitol co-treated with Enalapril] results in decreased expression of TNF protein (PMID 20720404)

Effects on cell and tissue processes:
- paricalcitol affects cholesterol homeostasis, in Plasma (PMID 25037058)
- paricalcitol affects cholesterol homeostasis, in Heart (PMID 25037058)
- [paricalcitol affects cholesterol homeostasis] which results in decreased abundance of Cholesterol, in Heart (PMID 25037058)
- [paricalcitol affects cholesterol homeostasis] which results in increased abundance of Cholesterol, in Plasma (PMID 25037058)
- paricalcitol results in increased positive regulation of response to oxidative stress, in Heart (PMID 25037058)
- [paricalcitol results in increased positive regulation of response to oxidative stress] which results in increased abundance of Antioxidants, in Heart (PMID 25037058)
